PIK3R1: innate immunity interactions
Curated in InnateDB. Organism: Homo sapiens.

- AXL interacts with PIK3R1 (physical association). two hybrid, PMID 12470648; unspecified method, PMID 9178760; enzymatic study, PMID 9178760
- CCL5 interacts with PIK3R1 (physical association). coimmunoprecipitation, kidney cell line, PMID 11350939
- CD28 physically interacts with PIK3R1 (physical interaction). anti tag coimmunoprecipitation, T cell, T-lymphocyte, PMID 11526404; unspecified method, PMID 8621607
- Complex of 3 interactors (physical association). anti bait coimmunoprecipitation, macrophage, peripheral blood, PMID 18453587
- Complex of 3 interactors (physical association). anti bait coimmunoprecipitation, monocyte, peripheral blood, PMID 26055819
- Complex of 3 interactors (physical association). anti tag coimmunoprecipitation, epithelial cell, colonocyte, PMID 16644730
- Complex of 3 interactors (physical association). coimmunoprecipitation, epithelial cell, breast adenocarcinoma cell line, PMID 11689445
- Complex of 3 interactors (physical association). coimmunoprecipitation, epithelial cell, pancreatic adenocarcinoma cell line, PMID 16219695
- Complex of 4 interactors (physical association). affinity chromatography technology, kidney cell line, PMID 12052866
- FLT3 physically interacts with PIK3R1 (physical interaction). coimmunoprecipitation, monocyte, peripheral blood, PMID 9918857
- GRB2 physically interacts with PIK3R1 (physical interaction). gst pull down, PMID 7737969; two hybrid, PMID 20936779; pull down, PMID 7759531; pull down, PMID 7737969; two hybrid, PMID 7759531; coimmunoprecipitation, PMID 8662998
- KIT physically interacts with PIK3R1 (physical interaction). affinity chromatography technology, PMID 12878163; two hybrid, PMID 10022833; pull down, PMID 11071635; two hybrid, PMID 9233773; fluorescence polarization spectroscopy, PMID 24728074
- PDPK1 interacts with PIK3R1 (physical association). anti bait coimmunoprecipitation, PMID 17408603
- PIK3R1 interacts with AXL (physical association). far western blotting, PMID 9178760; coimmunoprecipitation, kidney cell line, PMID 9178760
- PIK3R1 interacts with CASP8 (physical association). coimmunoprecipitation, epithelial cell, epidermis, PMID 18089778; pull down, PMID 18089778
- PIK3R1 interacts with CCR2 (physical association). coimmunoprecipitation, kidney cell line, PMID 11350939
- PIK3R1 interacts with CD28 (physical association). affinity chromatography technology, PMID 8621607; affinity chromatography technology, PMID 19190244; coimmunoprecipitation, CD4-positive helper T cell, PMID 18641334
- PIK3R1 interacts with ICOS (physical association). coimmunoprecipitation, CD4-positive helper T cell, PMID 18641334
- PIK3R1 interacts with PRKCZ (physical association). anti bait coimmunoprecipitation, PMID 17408603
- PIK3R1 physically interacts with AR (physical interaction). anti tag coimmunoprecipitation, epithelial cell, prostate cancer cell line, PMID 12933816; coimmunoprecipitation, epithelial cell, prostate cancer cell line, PMID 12933816; gst pull down, PMID 12933816; fluorescence polarization spectroscopy, PMID 24728074
- PIK3R1 physically interacts with Ank3 (physical interaction). gst pull down, PMID 16377635; solid phase assay, PMID 16377635
- PIK3R1 physically interacts with CBLB (physical interaction). anti tag coimmunoprecipitation, T cell, T-lymphocyte cell line, PMID 11526404; anti tag coimmunoprecipitation, T cell, T-lymphocyte cell line, PMID 11087752
- PIK3R1 physically interacts with DLG1 (physical interaction). coimmunoprecipitation, epithelial cell, colorectal adenocarcinoma cell line, PMID 14699157
- PIK3R1 physically interacts with ESR1 (physical interaction). coimmunoprecipitation, endothelial cell, aorta, PMID 11029009; gst pull down, PMID 11029009
- PIK3R1 physically interacts with FCGR2A (physical interaction). gst pull down, neutrophil, blood, PMID 9268059; pull down, PMID 9268059
- PIK3R1 physically interacts with INPP5D (physical interaction). coimmunoprecipitation, PMID 9918857
- PIK3R1 physically interacts with IRS1 (physical interaction). gst pull down, PMID 16230374; far western blotting, PMID 12107746; unspecified method, PMID 22974441
- PIK3R1 physically interacts with LCP2 (physical interaction). anti tag coimmunoprecipitation, kidney cell line, PMID 15388330; two hybrid, PMID 15388330; coimmunoprecipitation, T cell, T-lymphocyte cell line, PMID 15388330; gst pull down, PMID 15388330
- PIK3R1 physically interacts with MYD88 (physical interaction). coimmunoprecipitation, epithelial cell, colon, PMID 16644730; anti tag coimmunoprecipitation, epithelial cell, colon, PMID 16644730
- PIK3R1 physically interacts with PIK3CA (physical interaction). gst pull down, PMID 15932879; anti tag coimmunoprecipitation, T cell, T-lymphocyte cell line, PMID 11526404; coimmunoprecipitation, platelet, blood, PMID 12147247; pull down, PMID 7929193; pull down, PMID 19805105; pull down, PMID 16135792; anti tag coimmunoprecipitation, PMID 20713702
- PIK3R1 physically interacts with PIK3CD (physical interaction). gst pull down, PMID 9113989; coimmunoprecipitation, platelet, blood, PMID 12147247; pull down, PMID 9113989
- PIK3R1 physically interacts with TLR2 (physical interaction). coimmunoprecipitation, macrophage, ascites, PMID 15007072
- PIK3R1 physically interacts with VAV1 (physical interaction). coimmunoprecipitation, myeloblast, promyelocytic leukemia cell line, PMID 11331248; pull down, PMID 9891995; pull down, PMID 9162069
- Phosphorylation of PIK3R1 by PIK3R1 (phosphorylation; PIK3R1 as enzyme, PIK3R1 as enzyme target). anti tag coimmunoprecipitation, kidney cell line, PMID 14729945
- Phosphorylation of PIK3R1 by PIK3CB (phosphorylation; PIK3CB as enzyme, PIK3R1 as enzyme target). anti tag coimmunoprecipitation, kidney cell line, PMID 14729945
- Phosphorylation of PIK3R1 by PIK3CA (phosphorylation; PIK3CA as enzyme, PIK3R1 as enzyme target). anti tag coimmunoprecipitation, kidney cell line, PMID 14729945
- Pik3cd physically interacts with PIK3R1 (physical interaction). gst pull down, PMID 9235916; pull down, PMID 21827948
- RHOG physically interacts with PIK3R1 (physical interaction). anti tag coimmunoprecipitation, kidney cell line, PMID 17570359; gst pull down, PMID 17570359
- SYK physically interacts with PIK3R1 (physical interaction). coimmunoprecipitation, monocyte, blood, PMID 16921024; pull down, PMID 15536084; two hybrid, PMID 15536084
- TLR2 interacts with PIK3R1 (physical association). coimmunoprecipitation, epithelial cell of lung, lung adenocarcinoma cell line, PMID 18836450; fluorescent resonance energy transfer, PMID 23247210; anti tag coimmunoprecipitation, epithelial cell, embryonic kidney cell line, PMID 26055819
- TLR3 interacts with PIK3R1 (physical association). anti tag coimmunoprecipitation, PMID 16858407; anti bait coimmunoprecipitation, PMID 16858407; affinity chromatography technology, PMID 15502848
- TSHR physically interacts with PIK3R1 (physical interaction). anti tag coimmunoprecipitation, ovary cell line, PMID 12668683
- Ubiquitination reaction involving PIK3R1 and CBLB (ubiquitination; CBLB as enzyme, PIK3R1 as enzyme target). ubiquitination reaction, T cell, T-lymphocyte cell line, PMID 11526404; ubiquitination reaction, T cell, T-lymphocyte cell line, PMID 11087752
- WASF3 physically interacts with PIK3R1 (physical interaction). coimmunoprecipitation, epithelial cell, breast adenocarcinoma cell line, PMID 15826941; anti tag coimmunoprecipitation, epithelial cell, breast adenocarcinoma cell line, PMID 15826941
- WBP11 physically interacts with PIK3R1 (physical interaction). gst pull down, B cell, B-lymphocyte cell line, PMID 11375989